NAD(+) biosynthesis in Mycobacterium tuberculosis (strain CDC 1551 / Oshkosh)

Class: Cofactor biosynthesis

Sub-pathway: iminoaspartate from L-aspartate (oxidase route)
Step 1 of 1: L-aspartate oxidase, gene nadB (MT1631), UniProt P9WJJ8, EC 1.4.3.16
  L-aspartate + O2 => iminosuccinate + H2O2 [RHEA:25876]
  Cofactors: FAD
  Location: Cytoplasm
  Function: Catalyzes the oxidation of L-aspartate to iminoaspartate, the first step in the de novo biosynthesis of NAD(+).
  Evidence for the pathway: by similarity

Sub-pathway: nicotinate D-ribonucleotide from nicotinate
Step 1 of 1: Nicotinate phosphoribosyltransferase pncB1, gene pncB1 (MT1372), UniProt P9WJI8, EC 6.3.4.21
  5-phospho-alpha-D-ribose 1-diphosphate + nicotinate + ATP + H2O = nicotinate beta-D-ribonucleotide + ADP + phosphate + diphosphate [RHEA:36163]
Step 1 of 1: Nicotinate phosphoribosyltransferase pncB2, gene pncB2 (MT0601), UniProt P9WJI6, EC 6.3.4.21
  5-phospho-alpha-D-ribose 1-diphosphate + nicotinate + ATP + H2O = nicotinate beta-D-ribonucleotide + ADP + phosphate + diphosphate [RHEA:36163]
  Function: Involved in the Preiss-Handler pathway, which is a recycling route that permits the salvage of free nicotinamide (NM) and nicotinic acid (Na) involved in the NAD biosynthesis. Catalyzes the synthesis of beta-nicotinate D-ribonucleotide from nicotinate and 5-phospho-D-ribose 1-phosphate at the expense of ATP. It is not able to use nicotinamide. PncB2 appears to be responsible for the increased salvage synthesis of NAD during infection of host tissues (By similarity).

Sub-pathway: quinolinate from iminoaspartate
Step 1 of 1: Quinolinate synthase, gene nadA (MT1630), UniProt P9WJK0, EC 2.5.1.72
  iminosuccinate + dihydroxyacetone phosphate => quinolinate + phosphate + 2 H2O + H(+) [RHEA:25888]
  Cofactors: [4Fe-4S] cluster
  Location: Cytoplasm
  Evidence for the pathway: by sequence model

Sub-pathway: nicotinate D-ribonucleotide from quinolinate
Step 1 of 1: Nicotinate-nucleotide pyrophosphorylase [carboxylating], gene nadC (MT1632), UniProt P9WJJ6, EC 2.4.2.19
  nicotinate beta-D-ribonucleotide + CO2 + diphosphate = quinolinate + 5-phospho-alpha-D-ribose 1-diphosphate + 2 H(+) [RHEA:12733]

Sub-pathway: deamido-NAD(+) from nicotinate D-ribonucleotide
Step 1 of 1: Probable nicotinate-nucleotide adenylyltransferase, gene nadD (MT2494), UniProt P9WJJ4, EC 2.7.7.18
  nicotinate beta-D-ribonucleotide + ATP + H(+) = deamido-NAD(+) + diphosphate [RHEA:22860]
  Function: Catalyzes the reversible adenylation of nicotinate mononucleotide (NaMN) to nicotinic acid adenine dinucleotide (NaAD).
  Evidence for the pathway: by sequence model

Sub-pathway: NAD(+) from deamido-NAD(+) (L-Gln route)
Step 1 of 1: Glutamine-dependent NAD(+) synthetase, gene nadE (MT2513), UniProt P9WJJ2, EC 6.3.5.1
  deamido-NAD(+) + L-glutamine + ATP + H2O = L-glutamate + AMP + diphosphate + NAD(+) + H(+) [RHEA:24384]
  Evidence for the pathway: by sequence model
